# TP53INP2
Type: protein
Organism: Homo sapiens
Identifier: Q8IXH6
Protein name: Tumor protein p53-inducible nuclear protein 2

Curated causal relations that act on it:
1. GRK2 (G protein-coupled receptor kinase 2) down-regulates the activity of TP53INP2 by phosphorylation.
  Evidence (PMID 27568556; Homo sapiens): In conclusion, experimental results demonstrate that GRK2 chronically downregulates DOR functional competence at the PM in peripheral sensory neurons, as well as peripheral DOR anti-nociception in vivo. These data demonstrate that BK does not affect GRK2 mediated phosphorylation of DOR at its primary desensitization site.